1-hexadec-9-enoyl-sn-glycerol 3-phosphate (cpd15326) in ModelSEED biochemistry

formula C19H36O7P, charge -1, mass 407.0

BiGG 1hdec9eg3p

Formed in:
- 2 H+ + Glycerol-3-phosphate + Hexadecenoyl-ACP <=> ACP + 1-hexadec-9-enoyl-sn-glycerol 3-phosphate (rxn08550, EC 2.3.1.15)
- H2O + 1,2-dihexadec-9-enoyl-sn-glycerol 3-phosphate <=> H+ + hexadecenoate + 1-hexadec-9-enoyl-sn-glycerol 3-phosphate (rxn09148, EC 3.1.1.4)
Consumed in:
- H+ + Hexadecenoyl-ACP + 1-hexadec-9-enoyl-sn-glycerol 3-phosphate <=> ACP + 1,2-dihexadec-9-enoyl-sn-glycerol 3-phosphate (rxn08087, EC 2.3.1.51)
- H2O + 1-hexadec-9-enoyl-sn-glycerol 3-phosphate <=> 2 H+ + Glycerol-3-phosphate + hexadecenoate (rxn08800, EC 3.1.1.5)